telomeric DNA binding enabled by terfa (D.rerio)
GO-CAM causal activity model. Organism: Danio rerio.

Activities:
1. telomeric repeat DNA binding, enabled by terf2 [PMID 33984809]

Gene products: terf2